MNXR197274: reaction in the MetaNetX namespace

Reaction: (2E)-hexenoyl-CoA = (3E)-hexenoyl-CoA
Mass and charge balanced.
EC numbers: 5.3.3.M5

The same reaction in each source database:
- MetaCyc RXN-20432: (3E)-hexenoyl-CoA <=> (2E)-hex-2-enoyl-CoA
- Rhea 45736: (3E)-hexenoyl-CoA = (2E)-hexenoyl-CoA
